# HADH deficiency
KEGG variant 3033v1, Homo sapiens
Type: Loss of function
Gene: HADH  hydroxyacyl-coenzyme A dehydrogenase, mitochondrial isoform 2 precursor

[Variations]
- mutations; OmimVar: 601609

[Networks]
- beta-Oxidation in mitochondria (nt06020)

[Diseases]
- 3-Hydroxyacyl-CoA dehydrogenase deficiency (H01364)

[References]
- Treacy EP et al. Short-chain hydroxyacyl-coenzyme A dehydrogenase deficiency presenting as unexpected infant death: A family study. J Pediatr 137:257-9 (2000) PMID:10931422
